MNXR175708: R462-RXN.c

Reaction: atrazine + O2 = deisopropylatrazine + acetone + H2O
Not balanced or not checked.

The same reaction in each source database:
- ModelSEED rxn20726 (R462-RXN.c): O2 + 2 H+ + Atrazine = H2O + Acetone + Deisopropylatrazine
